UDP-3-O-[(3R)-3-hydroxydodecanoyl]-N-acetyl-alpha-D-glucosamine (cpd46191) in ModelSEED biochemistry

formula C29H47N3O19P2, charge -2, mass 803.646; SMILES CCCCCCCCC[C@@H](O)CC(=O)O[C@H]1[C@H](O)[C@@H](CO)O[C@H](OP(=O)([O-])OP(=O)([O-])OC[C@H]2O[C@@H](n3ccc(=O)[nH]c3=O)[C@H](O)[C@@H]2O)[C@@H]1NC(C)=O; InChIKey NPIASXJXGAZYKU-SSVOXRMNSA-L

MetaCyc CPD-25705

Formed in:
- UDP-N-acetylglucosamine + a (3R)-3-hydroxydodecanoyl-[acp] <=> ACP + UDP-3-O-[(3R)-3-hydroxydodecanoyl]-N-acetyl-alpha-D-glucosamine (rxn58249)
Consumed in:
- H2O + UDP-3-O-[(3R)-3-hydroxydodecanoyl]-N-acetyl-alpha-D-glucosamine <=> Acetate + UDP-3-O-[(3R)-3-hydroxydodecanoyl]-alpha-D-glucosamine (rxn59712)